4-hydroxymidazolam
Homo sapiens, Comparative Toxicogenomics Database, MeSH C042940

Interactions in context:
- acacetin inhibits the reaction [[CYP3A4 protein results in increased oxidation of Midazolam] which results in increased chemical synthesis of 4-hydroxymidazolam] (PMID 21053930)
- Apigenin inhibits the reaction [[CYP3A4 protein results in increased oxidation of Midazolam] which results in increased chemical synthesis of 4-hydroxymidazolam] (PMID 21053930)
- CYP3A4 protein inhibits the reaction [Rifampin results in decreased chemical synthesis of 4-hydroxymidazolam] (PMID 12695342)
- CYP3A4 protein results in increased chemical synthesis of 4-hydroxymidazolam (PMID 12695342, 18191104)
- [CYP3A4 protein results in increased hydroxylation of Midazolam] which results in increased abundance of 4-hydroxymidazolam (PMID 27485346)
- [CYP3A4 protein results in increased oxidation of Midazolam] which results in increased chemical synthesis of 4-hydroxymidazolam (PMID 21053930)
- diosmetin inhibits the reaction [CYP3A4 protein results in increased chemical synthesis of 4-hydroxymidazolam] (PMID 18191104)
- flavanone inhibits the reaction [[CYP3A4 protein results in increased oxidation of Midazolam] which results in increased chemical synthesis of 4-hydroxymidazolam] (PMID 21053930)
- flavone inhibits the reaction [[CYP3A4 protein results in increased oxidation of Midazolam] which results in increased chemical synthesis of 4-hydroxymidazolam] (PMID 21053930)
- galangin inhibits the reaction [[CYP3A4 protein results in increased oxidation of Midazolam] which results in increased chemical synthesis of 4-hydroxymidazolam] (PMID 21053930)
- Ketoconazole inhibits the reaction [CYP3A4 protein results in increased chemical synthesis of 4-hydroxymidazolam] (PMID 12695342)
- Luteolin inhibits the reaction [CYP3A4 protein results in increased chemical synthesis of 4-hydroxymidazolam] (PMID 18191104)
- Rifampin inhibits the reaction [CYP3A4 protein results in increased chemical synthesis of 4-hydroxymidazolam] (PMID 12695342)
- Troleandomycin inhibits the reaction [CYP3A4 protein results in increased chemical synthesis of 4-hydroxymidazolam] (PMID 12695342)
- CYP3A5 protein results in increased chemical synthesis of 4-hydroxymidazolam (PMID 18191104)
- diosmetin inhibits the reaction [CYP3A5 protein results in increased chemical synthesis of 4-hydroxymidazolam] (PMID 18191104)
- Luteolin inhibits the reaction [CYP3A5 protein results in increased chemical synthesis of 4-hydroxymidazolam] (PMID 18191104)

Effects on cell and tissue processes:
- [Ketoconazole results in decreased xenobiotic metabolic process] which results in decreased chemical synthesis of 4-hydroxymidazolam, in Intestines, Microsomes (PMID 12695342)
- [Troleandomycin results in decreased xenobiotic metabolic process] which results in decreased chemical synthesis of 4-hydroxymidazolam, in Intestines, Microsomes (PMID 12695342)
